Relations of Homo sapiens PNO1 in Comparative Toxicogenomics Database, through Pathway Commons
Gene-to-gene relations here were derived automatically, often by joining two papers through a shared chemical. They need not mean that one gene acts on the other.

PNO1 has its state changed by AQP7 [PMID 11972053, 32406909]; AQP9 [PMID 11972053, 19341753, 32406909]; AS3MT [PMID 28537708, 32406909]; CTSL [PMID 23968587, 32406909]; GSTO1 [PMID 16930657, 32406909]; PNP [PMID 12928150, 19248796, 32406909]; SLCO1B1 [PMID 16479312, 32406909].
PNO1 is affected by 17beta-estradiol [PMID 31614463]; Arsenic [PMID 25304211]; FR900359 [PMID 37730182]; N(alpha)-methyl-L-tryptophan [PMID 31054353]; Resveratrol [PMID 23557933]; acrolein [PMID 32699268]; afimoxifene [PMID 21233418]; aflatoxin B1 [PMID 27153756]; all-trans-retinoic acid [PMID 23724009, 33167477]; alpha-pinene [PMID 32699268]; aristolochic acid A [PMID 33212167]; arsenite(3-) [PMID 32406909]; bexarotene [PMID 17178900]; bisphenol A [PMID 21786754, 24901218, 30903817]; bortezomib [PMID 20977926]; cisplatin [PMID 27594783]; cyclosporin A [PMID 20106945, 25562108]; cylindrospermopsin [PMID 24921660]; dioxygen [PMID 26516004]; estrogen [PMID 21233418]; ethyl methanesulfonate [PMID 23649840]; ivermectin [PMID 32959892]; methyl methanesulfonate [PMID 23649840]; nickel atom [PMID 24768652]; ozone [PMID 32699268].
PNO1 is affected by perfluorononanoic acid [PMID 32588087]; ribonucleotide; silicon dioxide [PMID 25895662]; testosterone [PMID 33359661]; urethane [PMID 28818685]; valproic acid [PMID 23179753, 28001369, 29154799]; volatile organic compound [PMID 32699268].
PNO1 is in a complex with G3BP1.